# methylmalonate-semialdehyde dehydrogenase (mmsA, PA3570)

Organism: Pseudomonas aeruginosa PAO1
Location: Cytoplasmic
General function: cellular amino acid metabolic process, isoleucine catabolic process, leucine catabolic process, carbon utilization, propionate metabolic process, cellular catabolic process, metabolic process, oxidation-reduction process
Specific function: amidase activity, oxidoreductase activity, acting on the aldehyde or oxo group of donors, NAD or NADP as acceptor, oxidoreductase activity, methylmalonate-semialdehyde dehydrogenase (acylating) activity

## Gene Ontology
Function: amidase activity; oxidoreductase activity, acting on the aldehyde or oxo group of donors, NAD or NADP as acceptor; oxidoreductase activity; methylmalonate-semialdehyde dehydrogenase (acylating) activity
Process: cellular amino acid metabolic process; isoleucine catabolic process; leucine catabolic process; carbon utilization; propionate metabolic process; cellular catabolic process; metabolic process; oxidation-reduction process